Reaction: H2O + MET-enkephalin <-> Phe-Met + Tyr-Gly-Gly (SABIO-RK)

Bos taurus: Acting on peptide bonds (peptide hydrolases) (EC 3.4), SERPINA3-1 (Q9TTE1). Source: Molecular cloning of endopin 1, a novel serpin localized to neurosecretory vesicles of chromaffin cells. Inhibition of basic residue-cleaving proteases by endopin 1 (PMID 10567388).
  H2O + MET-enkephalin => Tyr-Gly-Gly + Phe-Met; tissue adrenal medulla; inhibited by Endopin 1; rate law Inhibition; pH 5, 37 °C; Ki(Endopin 1) 1e-06 M, concentration(MET-enkephalin) 0.0001 M, concentration(Endopin 1) 0.001 to 0.2 mg/ml